Pathway figure: Metabolic enzymes that characterize the progression from a normal liver to cirrhosis, which culminates in HCC
Paper: High Expression of Glycolytic Genes in Cirrhosis Correlates With the Risk of Developing Liver Cancer. Nathan C. W. Lee, et al. Front Cell Dev Biol. 2018;6:138. PMC6220322, F8
Automatic matches of the figure's words to Homo sapiens gene names (unchecked): FBP1, HK2, PFKL, PDHA1, ALDOB, ALDOA, IDH2, SDHB, LDHA, LDHB, NDUFA5, G6PD, UQCRB, PGLS, COX5A, PGD

Caption: A simplified model showing transcriptional changes in gene expression of metabolic enzymes that characterize the progression from a normal liver to cirrhosis, which culminates in HCC. One of the most pronounced transcriptional changes during the transition from normal to HCC is the suppression of HK4 and ALDOB followed by the induction of the high affinity HK2 and ALDOA. This allows glucose to enter in the cells and be converted into pyruvate. PKM2 and lactate dehydrogenase (LDHA/LDHB), the last two enzymes in the glycolytic pathway, are essentially needed to maintain the high glycolytic rate of liver carcinomas by fast removal of accumulating upstream intermediates to favor the entrance into other metabolic pathways such as the oxidative phase of PPP. Surprisingly, those metabolic changes mostly occur early on the premalignant stage (cirrhosis) during hepatocarcinogenesis. While in cirrhotic livers glycolysis provides both biosynthetic building blocks and anti-oxidant defenses needed for the survival (as opposed to apoptosis) of damaged cells, in livers with HCC glycolysis cooperates with OXPHOS and TCA cycle to sustain energy needed for fast proliferation and metastasis. Our analyses suggest that the expression of glycolytic enzymes such as HK2, ALDOA, and PKM2 (marked by asterisks) in precancerous, chronically inflamed livers may be considered as new predictive biomarkers to prevent the development of liver cancer. Figure was created modifying illustrations provided by Servier (http://smart.servier.com) under Creative Commons Attribution 3.0 Unported License.
